L-leucine biosynthesis in Anaeromyxobacter sp. (strain K)

Class: Amino-acid biosynthesis

Sub-pathway: L-leucine from 3-methyl-2-oxobutanoate
Step 2 of 4: 3-isopropylmalate dehydratase large subunit, gene leuC (AnaeK_1898), UniProt B4UAN0, EC 4.2.1.33
  (2R,3S)-3-isopropylmalate = (2S)-2-isopropylmalate [RHEA:32287]
  Cofactors: [4Fe-4S] cluster
  Function: Catalyzes the isomerization between 2-isopropylmalate and 3-isopropylmalate, via the formation of 2-isopropylmaleate.
  Evidence for the pathway: by sequence model
Step 2 of 4: 3-isopropylmalate dehydratase small subunit, gene leuD (AnaeK_1899), UniProt B4UAN1, EC 4.2.1.33
  (2R,3S)-3-isopropylmalate = (2S)-2-isopropylmalate [RHEA:32287]
  Function: Catalyzes the isomerization between 2-isopropylmalate and 3-isopropylmalate, via the formation of 2-isopropylmaleate.
  Evidence for the pathway: by sequence model
